Proposed gut–muscle–bone axis in scoliosis pathogenesis
Emerging pathogenetic mechanisms in adolescent idiopathic scoliosis: the role of inflammation and gut microbiota. Bartosz Kruk, et al. J Orthop Surg Res. 2026;21(NA). PMC13169700, F1

Proposed gut–muscle–bone axis in scoliosis pathogenesis. Dysbiosis characterized by increased Escherichia–Shigella and reduced SCFA-producing genera (Ruminococcus, Prevotella) promotes LPS translocation and immune cell activation. On the concave side of the spine, M2 macrophage–driven TGF-β1 signalling stimulates fibroblasts and collagen deposition, reducing elasticity, while persistent M1 macrophages maintain chronic inflammation through TNF-α, IL-1β, and IL-6, perpetuating tissue damage–repair cycles. Activation of the RANKL/RANK pathway contributes to osteoclastogenesis and bone remodelling

Automatic matches of the figure's words to Homo sapiens gene names (unchecked): TNF, IL6, IL1A, IL1B, IRF6, COL6A1, COL6A2, COL6A3, COL6A5, COL6A6, COL7A1, COL8A1, COL8A2, COL9A1, COL9A2, COL9A3, COL10A1, COL11A1, COL11A2, COL12A1, COL13A1, COL14A1, COL15A1, COL16A1, COL17A1, COL18A1, COL19A1, COL20A1, COL21A1, COL22A1, COL23A1, COL24A1, COL25A1, COL26A1, COL27A1, COL28A1, COL1A1, COL1A2, COL4A1, COL4A2, COL4A3, COL4A4, COL4A5, COL4A6, COL5A1, COL5A2, COL5A3, TNFSF11, TNFRSF11A
